A compound

Properties:
* Formula: C10H16
* Exact mass: 136.1252
* Mol weight: 136.23

Reactions:
* Geranyl diphosphate <=> this compound + Diphosphate (R09970, EC 4.2.3.115)

Classification:
* Lipids > PR  Prenol lipids > PR01 Isoprenoids > PR0102 C10 isoprenoids (monoterpenes) > PR010209 Menthane monoterpenoids
* Phytochemical compounds > Terpenoids > Monoterpenoids (C10) > Cyclic monoterpenes

This compound is alpha-Terpinene.
KEGG compound C09898

Comment:
* See gamma-Terpinene

Cross-references:
* CAS: 99-86-5
* PubChem: 12084
* LIPIDMAPS: LMPR0102090026
* KNApSAcK: C00003060
* PDB-CCD: 9MI[PDBj]
* NIKKAJI: J4.975A
